POTEB3 (Homo sapiens): relations recorded in Comparative Toxicogenomics Database

POTEB3 is affected by bis(2-ethylhexyl) phthalate [PMID 31163220].